yflG to yflI operon
Bacillus subtilis 168, SubtiWiki

Genes in order:
1. yflG (BSU_07690): methionine aminopeptidase
2. yflH (BSU_07680): unknown
3. yflI (BSU_07670): unknown

Activated by: mgsR
Repressed by: nagR
Sigma factor: sigA, sigB
